Organism: Escherichia coli K-12 MG1655
General function: bacterial-type flagellum organization

Gene Ontology
Function: bacterial-type flagellum; bacterial-type flagellum organization; cytosol

Protein: Flagellar protein FliS (fliS, b1925, UniProt P26608)